Protoheme biosynthesis in Azotobacter vinelandii (strain DJ / ATCC BAA-1303)

Class: Porphyrin-containing compound metabolism

Sub-pathway: protoheme from protoporphyrin-IX
Step 1 of 1: Ferrochelatase, gene hemH (Avin_41370), UniProt C1DEU1, EC 4.98.1.1
  heme b + 2 H(+) = protoporphyrin IX + Fe(2+) [RHEA:22584]
  Location: Cytoplasm
  Evidence for the pathway: by sequence model
